Ethanol (part 5 of 16)
Mus musculus, Comparative Toxicogenomics Database, MeSH D000431

- CNR1 protein affects the reaction [Ethanol results in increased expression of DAGLA mRNA] (PMID 31912162)
- CNR1 protein affects the reaction [Ethanol results in increased expression of DAGLA protein] (PMID 31912162)
- CNR1 protein affects the reaction [Ethanol results in increased expression of DAGLB mRNA] (PMID 31912162)
- CNR1 protein affects the reaction [Ethanol results in increased expression of DAGLB protein] (PMID 31912162)
- CNR1 protein affects the reaction [Ethanol results in increased expression of ESRRG mRNA] (PMID 31912162)
- CNR1 protein affects the reaction [Ethanol results in increased expression of ESRRG protein] (PMID 31912162)
- CNR1 protein affects the susceptibility to Ethanol (PMID 17442049, 23894352)
- CNR1 results in increased susceptibility to [Ethanol co-treated with Thioacetamide] (PMID 21863215)
- SR 144528 affects the reaction [Ethanol affects the expression of CNR1 protein] (PMID 39251147)
- AM6545 affects the reaction [Ethanol affects the expression of CNR2 protein] (PMID 39251147)
- SR 144528 affects the reaction [Ethanol affects the expression of CNR2 protein] (PMID 39251147)
- acanthoic acid inhibits the reaction [Ethanol results in increased expression of COL1A1 mRNA] (PMID 28964808)
- acanthoic acid inhibits the reaction [Ethanol results in increased expression of COL1A1 protein] (PMID 28964808)
- [Dietary Fats co-treated with Cholesterol, Dietary co-treated with Dietary Sucrose co-treated with Fructose co-treated with Ethanol] results in decreased expression of COL1A1 protein (PMID 37271273)
- [Dietary Fats co-treated with Cholesterol, Dietary co-treated with Dietary Sucrose co-treated with Fructose co-treated with Ethanol] results in increased expression of COL1A1 mRNA (PMID 37271273)
- [Ethanol co-treated with Thioacetamide] results in increased expression of COL1A1 mRNA (PMID 21863215)
- Ethanol promotes the reaction [Mirtazapine results in increased expression of COL1A1 mRNA] (PMID 35066094)
- NFE2L2 affects the reaction [tetramethylpyrazine inhibits the reaction [Ethanol results in increased expression of COL1A1 protein]] (PMID 27837167)
- [Palmitic Acid co-treated with Ethanol] results in increased expression of COL1A1 mRNA (PMID 37271273)
- tetramethylpyrazine inhibits the reaction [Ethanol results in increased expression of COL1A1 protein] (PMID 27837167)
- [Thioacetamide co-treated with Ethanol] results in increased expression of COL1A1 protein (PMID 16780996)
- thymoquinone inhibits the reaction [Ethanol results in increased expression of COL1A1 protein] (PMID 27688165)
- [Carbon Tetrachloride co-treated with Ethanol] results in increased expression of COL1A2 mRNA (PMID 30517762)
- Ethanol affects the expression of and affects the splicing of COPS2 mRNA (PMID 30319688)
- PRKAA2 protein affects the reaction [Ethanol results in decreased expression of COX4 protein] (PMID 23448468)
- Ethanol affects the expression of and affects the splicing of COX6A1 mRNA (PMID 30319688)
- Ethanol affects the expression of and affects the splicing of COX6B1 mRNA (PMID 30319688)
- [Carbon Tetrachloride co-treated with Ethanol] results in increased expression of CPE mRNA (PMID 30517762)
- Ethanol affects the expression of and affects the splicing of CPLX1 mRNA (PMID 30319688)
- Ethanol affects the expression of and affects the splicing of CPNE5 mRNA (PMID 30319688)
- Berberine inhibits the reaction [Ethanol results in decreased expression of CPT1A mRNA] (PMID 25455889)
- Cannabidiol inhibits the reaction [Ethanol results in decreased expression of CPT1A mRNA] (PMID 28935932)
- diallyl disulfide inhibits the reaction [[Ethanol co-treated with Lipopolysaccharides] results in decreased expression of CPT1A protein] (PMID 35526736)
- diallyl disulfide inhibits the reaction [Ethanol results in decreased expression of CPT1A protein] (PMID 35526736)
- dioscin inhibits the reaction [Ethanol results in decreased expression of CPT1A mRNA] (PMID 24146112)
- [Ethanol co-treated with Diethylhexyl Phthalate] results in increased expression of CPT1A mRNA (PMID 32325186)
- [Ethanol co-treated with Lipopolysaccharides] results in decreased expression of CPT1A protein (PMID 35526736)
- NLRC5 promotes the reaction [Ethanol results in decreased expression of CPT1A mRNA] (PMID 36708882)
- Resveratrol inhibits the reaction [Ethanol results in decreased expression of CPT1A mRNA] (PMID 18755807)
- [Rosiglitazone co-treated with Ethanol] results in increased expression of CPT1A mRNA (PMID 20007851)
- tectoridin inhibits the reaction [Ethanol results in decreased expression of CPT1A mRNA] (PMID 20637825)
- [Zinc deficiency co-treated with Ethanol] affects the expression of CPT1A mRNA (PMID 24155903)
- [Carbon Tetrachloride co-treated with Ethanol] results in increased expression of CPT1C mRNA (PMID 30517762)
- withaferin A inhibits the reaction [Ethanol results in decreased expression of CPT1C mRNA] (PMID 34995708)
- Ethanol affects the expression of and affects the splicing of CRBN mRNA (PMID 30319688)
- [Ethanol co-treated with High Fructose Corn Syrup co-treated with lard] results in decreased expression of CREB1 protein (PMID 37054933)
- m-trifluoromethyl-diphenyl diselenide inhibits the reaction [[Ethanol co-treated with High Fructose Corn Syrup co-treated with lard] results in decreased expression of CREB1 protein] (PMID 37054933)
- Roscovitine inhibits the reaction [Ethanol results in decreased phosphorylation of CREB1 protein] (PMID 30143782)
- AM 251 inhibits the reaction [Ethanol results in increased cleavage of and results in increased activity of CREB3L3 protein] (PMID 23894352)
- AM 251 inhibits the reaction [Ethanol results in increased expression of CREB3L3 mRNA] (PMID 23894352)
- Ethanol results in increased cleavage of and results in increased activity of CREB3L3 protein (PMID 23894352)
- Ethanol affects the expression of and affects the splicing of CRIM1 mRNA (PMID 30319688)
- Ethanol affects the expression of and affects the splicing of CRIP2 mRNA (PMID 30319688)
- Ethanol affects the expression of and affects the splicing of CRY2 mRNA (PMID 30319688)
- [lard co-treated with Ethanol co-treated with High Fructose Corn Syrup] results in decreased activity of CS protein (PMID 37023972)
- m-trifluoromethyl-diphenyl diselenide inhibits the reaction [[lard co-treated with Ethanol co-treated with High Fructose Corn Syrup] results in decreased activity of CS protein] (PMID 37023972)
- Ethanol inhibits the reaction [Poly I-C results in increased expression of CSF2 protein] (PMID 19500611)
- [Carbon Tetrachloride co-treated with Ethanol] results in increased expression of CSF2RB2 mRNA (PMID 30517762)
- Ethanol affects the expression of and affects the splicing of CSNK1E mRNA (PMID 30319688)
- Ethanol affects the expression of and affects the splicing of CSRP1 mRNA (PMID 30319688)
- [Carbon Tetrachloride co-treated with Ethanol] results in increased expression of CSTB mRNA (PMID 30517762)
- Ethanol affects the expression of and affects the splicing of CTNNB1 mRNA (PMID 30319688)
- CTSF gene mutant form results in decreased susceptibility to Ethanol (PMID 21309947)
- [Carbon Tetrachloride co-treated with Ethanol] results in increased expression of CTSK mRNA (PMID 30517762)
- Vitamin D inhibits the reaction [Ethanol results in increased expression of CTSK mRNA] (PMID 22892342)
- [Carbon Tetrachloride co-treated with Ethanol] results in increased expression of CTSS mRNA (PMID 30517762)
- CTSS gene mutant form results in decreased susceptibility to Ethanol (PMID 21309947)
- [Carbon Tetrachloride co-treated with Ethanol] results in increased expression of CX3CL1 mRNA (PMID 30517762)
- Ethanol affects the expression of and affects the splicing of CX3CL1 mRNA (PMID 30319688)
- [Carbon Tetrachloride co-treated with Ethanol] results in increased expression of CX3CR1 mRNA (PMID 30517762)
- Ethanol inhibits the reaction [Poly I-C results in increased expression of CXCL1 protein] (PMID 19500611)
- cobaltiprotoporphyrin inhibits the reaction [Ethanol promotes the reaction [Lipopolysaccharides results in increased expression of CXCL10 mRNA]] (PMID 20861358)
- cobaltiprotoporphyrin inhibits the reaction [Ethanol promotes the reaction [Lipopolysaccharides results in increased expression of CXCL10 protein]] (PMID 20861358)
- cobaltiprotoporphyrin inhibits the reaction [Ethanol results in increased expression of CXCL10 mRNA] (PMID 24946281)
- Ethanol promotes the reaction [Lipopolysaccharides results in increased expression of CXCL10 protein] (PMID 20861358)
- sodium boranocarbonate inhibits the reaction [Ethanol results in increased expression of CXCL10 mRNA] (PMID 24946281)
- [Zinc deficiency co-treated with Ethanol] results in increased expression of CXCL10 mRNA (PMID 24155903)
- 5,7-dihydroxy-6-methoxy-2-phenylchromen-4-one inhibits the reaction [Ethanol results in increased expression of CXCL15 protein] (PMID 29476730)
- HIF1A protein inhibits the reaction [5,7-dihydroxy-6-methoxy-2-phenylchromen-4-one inhibits the reaction [Ethanol results in increased expression of CXCL15 protein]] (PMID 29476730)
- [Carbon Tetrachloride co-treated with Ethanol] results in increased expression of CXCL16 mRNA (PMID 30517762)
- 5-aminoisoquinolinone inhibits the reaction [Ethanol results in increased expression of CXCL2 mRNA] (PMID 27984176)
- Cannabidiol inhibits the reaction [Ethanol results in increased expression of CXCL2 mRNA] (PMID 28935932)
- [Ethanol co-treated with Dietary Fats co-treated with 5-aminoisoquinolinone] results in decreased expression of CXCL2 mRNA (PMID 27984176)
- [Ethanol co-treated with Dietary Fats co-treated with N-(oxo-5,6-dihydrophenanthridin-2-yl)-N,N-dimethylacetamide hydrochloride] results in decreased expression of CXCL2 mRNA (PMID 27984176)
- [Ethanol co-treated with Dietary Fats co-treated with olaparib] results in decreased expression of CXCL2 mRNA (PMID 27984176)
- N-(oxo-5,6-dihydrophenanthridin-2-yl)-N,N-dimethylacetamide hydrochloride inhibits the reaction [Ethanol results in increased expression of CXCL2 mRNA] (PMID 27984176)
- PARP1 protein affects the reaction [Ethanol results in increased expression of CXCL2 mRNA] (PMID 27984176)
- [Carbon Tetrachloride co-treated with Ethanol] results in decreased expression of CXCL9 mRNA (PMID 30517762)
- [Carbon Tetrachloride co-treated with Ethanol] results in increased expression of CXCR4 mRNA (PMID 30517762)
- Ethanol affects the expression of and affects the splicing of CYB5B mRNA (PMID 30319688)
- 3-(4-methylphenylsulfonyl)-2-propenenitrile inhibits the reaction [Ethanol results in increased expression of CYBA mRNA] (PMID 23978445)
- SB 203580 inhibits the reaction [Ethanol results in increased expression of CYBA mRNA] (PMID 23978445)
- 3-(4-methylphenylsulfonyl)-2-propenenitrile inhibits the reaction [Ethanol results in increased expression of CYBB mRNA] (PMID 23978445)
- 5-aminoisoquinolinone inhibits the reaction [Ethanol results in increased expression of CYBB mRNA] (PMID 27984176)
- allyl sulfide inhibits the reaction [[ethylene dichloride co-treated with Ethanol] results in increased expression of CYBB protein] (PMID 37150348)
- Cannabidiol inhibits the reaction [Ethanol results in increased expression of CYBB mRNA] (PMID 28935932)
- CYBB mutant form inhibits the reaction [Ethanol results in increased abundance of Reactive Oxygen Species] (PMID 23978445)
- CYBB mutant form inhibits the reaction [Ethanol results in increased expression of MMP12 mRNA] (PMID 23978445)
- CYBB mutant form inhibits the reaction [Ethanol results in increased expression of MMP12 protein] (PMID 23978445)
- [ethylene dichloride co-treated with Ethanol] results in increased expression of CYBB protein (PMID 37150348)
- NFKBIA protein affects the reaction [Ethanol results in increased expression of CYBB mRNA] (PMID 23978445)
- N-(oxo-5,6-dihydrophenanthridin-2-yl)-N,N-dimethylacetamide hydrochloride inhibits the reaction [Ethanol results in increased expression of CYBB mRNA] (PMID 27984176)
- PARP1 protein affects the reaction [Ethanol results in increased expression of CYBB mRNA] (PMID 27984176)
- SB 203580 inhibits the reaction [Ethanol results in increased expression of CYBB mRNA] (PMID 23978445)
- Ethanol affects the expression of and affects the splicing of CYFIP2 mRNA (PMID 30319688)
- [Carbon Tetrachloride co-treated with Ethanol] results in increased expression of CYGB mRNA (PMID 30517762)
- Ethanol inhibits the reaction [Benzo(a)pyrene results in increased expression of CYP1A1 mRNA] (PMID 22486318)
- Ethanol inhibits the reaction [Ethanol results in increased expression of CYP1A1 mRNA] (PMID 22486318)
- [Carbon Tetrachloride co-treated with Ethanol] results in decreased expression of CYP1A2 mRNA (PMID 30517762)
- [Carbon Tetrachloride co-treated with Ethanol] results in increased expression of CYP1B1 mRNA (PMID 30517762)
- Ethanol inhibits the reaction [Benzo(a)pyrene results in increased expression of CYP1B1 mRNA] (PMID 22486318)
- Ethanol inhibits the reaction [Ethanol results in increased expression of CYP1B1 mRNA] (PMID 22486318)
- Ethanol promotes the reaction [Vitamin D results in increased expression of CYP24A1 mRNA] (PMID 22892342)
- AM 251 inhibits the reaction [Ethanol results in increased expression of CYP27A1 mRNA] (PMID 23894352, 28095641)
- [Carbon Tetrachloride co-treated with Ethanol] results in decreased expression of CYP27A1 mRNA (PMID 30517762)
- Melatonin inhibits the reaction [Ethanol results in increased expression of CYP27A1 mRNA] (PMID 28095641)
- YY1 protein affects the reaction [Ethanol results in increased expression of CYP27A1 mRNA] (PMID 28095641)
- [Ethanol co-treated with Vitamin D] results in decreased expression of CYP27B1 mRNA (PMID 22892342)
- Acetylcysteine inhibits the reaction [Ethanol results in increased expression of and results in increased activity of CYP2A5 protein] (PMID 22552773)
- Ascorbic Acid inhibits the reaction [Ethanol results in increased expression of and results in increased activity of CYP2A5 protein] (PMID 22552773)
- Chlormethiazole inhibits the reaction [Ethanol results in increased activity of CYP2A5 protein] (PMID 22552773)
- CYP2A5 protein results in decreased susceptibility to Ethanol (PMID 22552773, 28131861)
- CYP2A5 protein results in increased oxidation of Ethanol (PMID 22552773)
- CYP2E1 protein affects the reaction [Ethanol results in increased expression of and results in increased activity of CYP2A5 protein] (PMID 22552773)
- CYP2E1 protein affects the reaction [Ethanol results in increased expression of CYP2A5] (PMID 28131861)
- Ethanol results in increased expression of and results in increased activity of CYP2A5 protein (PMID 22552773, 28131861)
- NFE2L2 protein affects the reaction [Ethanol results in increased expression of and results in increased activity of CYP2A5 protein] (PMID 22552773)
- NFE2L2 protein affects the reaction [Ethanol results in increased expression of CYP2A5 protein] (PMID 28131861)
- [PPARA protein co-treated with CYP2A5 protein] affects the susceptibility to Ethanol (PMID 28131861)
- [[PPARA protein co-treated with CYP2A5 protein] affects the susceptibility to Ethanol] which affects the expression of FGF21 protein (PMID 28131861)
- Ethanol promotes the reaction [SP1 protein binds to CYP2B10 promoter] (PMID 27765815)
- [perfluorooctane sulfonic acid co-treated with Ethanol] results in increased expression of CYP2B10 mRNA (PMID 40347464)
- [perfluorooctane sulfonic acid co-treated with Ethanol] results in increased expression of CYP2B10 protein (PMID 40347464)
- PPARD gene mutant form inhibits the reaction [Ethanol promotes the reaction [SP1 protein binds to CYP2B10 promoter]] (PMID 27765815)
- PPARD gene mutant form results in decreased expression of [Ethanol results in increased expression of CYP2B10 mRNA] (PMID 27765815)
- PPARD gene mutant form results in decreased expression of [Ethanol results in increased expression of CYP2B10 protein] (PMID 27765815)
- PPARGC1A protein promotes the reaction [Ethanol results in increased expression of CYP2B10 mRNA] (PMID 27765815)
- allyl sulfide inhibits the reaction [Ethanol results in increased expression of CYP2E1 protein] (PMID 22138249)
- allyl sulfide inhibits the reaction [[ethylene dichloride co-treated with Ethanol] results in increased expression of CYP2E1 protein] (PMID 37150348)
- Berberine inhibits the reaction [Ethanol results in increased expression of CYP2E1 protein] (PMID 25455889)
- [Betaine co-treated with Choline co-treated with Folic Acid co-treated with Methionine co-treated with Vitamin B 12 co-treated with Zinc Sulfate] inhibits the reaction [Ethanol results in increased expression of CYP2E1 protein] (PMID 20118189)
- [Carbon Tetrachloride co-treated with Ethanol] results in decreased expression of CYP2E1 mRNA (PMID 30517762)
- Chlormethiazole inhibits the reaction [Ethanol results in increased activity of CYP2E1 protein] (PMID 22552773)
- Chlormethiazole inhibits the reaction [Ethanol results in increased expression of and results in increased activity of CYP2E1 protein] (PMID 24892905)
- CYP2E1 protein results in increased oxidation of Ethanol (PMID 22552773)
- CYP2E1 protein results in increased susceptibility to Ethanol (PMID 28131861)
- diallyl disulfide inhibits the reaction [Ethanol results in increased expression of CYP2E1 protein] (PMID 35526736)
- [Dietary Fats co-treated with Cholesterol, Dietary co-treated with Dietary Sucrose co-treated with Fructose co-treated with Ethanol] results in increased expression of CYP2E1 mRNA (PMID 37271273)
- [Dietary Fats co-treated with Cholesterol, Dietary co-treated with Dietary Sucrose co-treated with Fructose co-treated with Ethanol] results in increased expression of CYP2E1 protein (PMID 37271273)
- dihydromyricetin inhibits the reaction [Ethanol results in increased expression of CYP2E1 protein] (PMID 28419832)
- dioscin inhibits the reaction [Ethanol results in increased expression of and results in increased activity of CYP2E1 protein] (PMID 24146112)
- Ethanol promotes the reaction [ethylene dichloride results in increased expression of CYP2E1 mRNA] (PMID 30664321)
- Ethanol promotes the reaction [Fructose results in increased expression of CYP2E1 protein] (PMID 26858005)
- Ethanol results in increased expression of and results in increased activity of CYP2E1 protein (PMID 22552773, 24146112, 24892905)
- [ethylene dichloride co-treated with Ethanol] results in increased expression of CYP2E1 mRNA (PMID 37150348)
- [ethylene dichloride co-treated with Ethanol] results in increased expression of CYP2E1 protein (PMID 30664321, 37150348)
- ethylene dichloride promotes the reaction [Ethanol results in increased expression of CYP2E1 mRNA] (PMID 30664321)
- [perfluorooctane sulfonic acid co-treated with Ethanol] results in increased expression of CYP2E1 mRNA (PMID 40347464)
- Plant Extracts inhibits the reaction [Ethanol results in increased expression of and results in increased activity of CYP2E1 protein] (PMID 28797650)
- rhoifolin inhibits the reaction [Ethanol results in increased expression of CYP2E1 protein] (PMID 35685625)
- Silymarin inhibits the reaction [Ethanol results in increased expression of and results in increased activity of CYP2E1 protein] (PMID 28797650)
- SOD1 protein affects the reaction [Ethanol results in increased expression of CYP2E1 protein] (PMID 19951287)
- [Urethane co-treated with Ethanol] results in increased activity of CYP2E1 protein (PMID 15582191)
- [Zinc deficiency co-treated with Ethanol] results in increased expression of CYP2E1 protein (PMID 24155903)
- Zinc Sulfate inhibits the reaction [Ethanol results in increased activity of CYP2E1 protein] (PMID 15920153)
- Zinc Sulfate inhibits the reaction [Ethanol results in increased expression of CYP2E1 protein] (PMID 15920153)
- Ethanol promotes the reaction [NR1I2 protein binds to CYP3A11 promoter] (PMID 24853400)
- [perfluorooctane sulfonic acid co-treated with Ethanol] results in increased expression of CYP3A11 mRNA (PMID 40347464)
- [perfluorooctane sulfonic acid co-treated with Ethanol] results in increased expression of CYP3A11 protein (PMID 40347464)
- [Betaine co-treated with Choline co-treated with Folic Acid co-treated with Methionine co-treated with Vitamin B 12 co-treated with Zinc Sulfate co-treated with Ethanol] results in increased expression of CYP4A10 protein (PMID 20118189)
- [Carbon Tetrachloride co-treated with Ethanol] results in increased expression of CYP4A10 mRNA (PMID 30517762)
- [perfluorooctane sulfonic acid co-treated with Ethanol] results in increased expression of CYP4A10 mRNA (PMID 40347464)
- [perfluorooctane sulfonic acid co-treated with Ethanol] results in increased expression of CYP4A10 protein (PMID 40347464)
- tectoridin inhibits the reaction [Ethanol results in decreased expression of CYP4A10 mRNA] (PMID 20637825)
- [Zinc deficiency co-treated with Ethanol] results in increased expression of CYP4A10 mRNA (PMID 24155903)
- [Carbon Tetrachloride co-treated with Ethanol] results in increased expression of CYP4A14 mRNA (PMID 30517762)
- [Ethanol co-treated with Carbon Tetrachloride co-treated with 4-O-methylhonokiol] results in increased expression of CYP4A14 (PMID 28689299)
- tectoridin inhibits the reaction [Ethanol results in decreased expression of CYP4A14 mRNA] (PMID 20637825)
- [Carbon Tetrachloride co-treated with Ethanol] results in decreased expression of CYP4F14 mRNA (PMID 30517762)
- [Carbon Tetrachloride co-treated with Ethanol] results in increased expression of CYP4F18 mRNA (PMID 30517762)
- [Carbon Tetrachloride co-treated with Ethanol] results in decreased expression of CYP51 mRNA (PMID 30517762)
- AM 251 inhibits the reaction [Ethanol results in increased expression of CYP7A1 mRNA] (PMID 23894352, 28095641)
- Ethanol promotes the reaction [YY1 protein binds to CYP7A1 promoter] (PMID 28095641)
- Melatonin inhibits the reaction [Ethanol results in increased expression of CYP7A1 mRNA] (PMID 28095641)
- Melatonin inhibits the reaction [Ethanol results in increased expression of CYP7A1 protein] (PMID 28095641)
- MIR497 mRNA inhibits the reaction [Ethanol results in increased expression of CYP7A1 protein] (PMID 28095641)
- YY1 protein affects the reaction [Ethanol results in increased expression of CYP7A1 mRNA] (PMID 28095641)
- AM 251 inhibits the reaction [Ethanol results in increased expression of CYP7B1 mRNA] (PMID 23894352)
- AM 251 inhibits the reaction [Ethanol results in increased expression of CYP8B1 mRNA] (PMID 23894352, 28095641)
- Melatonin inhibits the reaction [Ethanol results in increased expression of CYP8B1 mRNA] (PMID 28095641)
- YY1 protein affects the reaction [Ethanol results in increased expression of CYP8B1 mRNA] (PMID 28095641)
- GSK5182 inhibits the reaction [Ethanol results in increased expression of DAGLA mRNA] (PMID 31912162)
- GSK5182 inhibits the reaction [Ethanol results in increased expression of DAGLA protein] (PMID 31912162)
- [Ethanol co-treated with Carbon Tetrachloride co-treated with 4-O-methylhonokiol] results in decreased expression of DAGLB mRNA (PMID 28689299)
- GSK5182 inhibits the reaction [Ethanol results in increased expression of DAGLB mRNA] (PMID 31912162)
- GSK5182 inhibits the reaction [Ethanol results in increased expression of DAGLB protein] (PMID 31912162)
- Ethanol affects the expression of and affects the splicing of DARS1 mRNA (PMID 30319688)
- Ethanol affects the expression of and affects the splicing of DBI mRNA (PMID 30319688)
- Ethanol affects the expression of and affects the splicing of DBN1 mRNA (PMID 30319688)
- Ethanol affects the expression of and affects the splicing of DCLK1 mRNA (PMID 30319688)
- [Carbon Tetrachloride co-treated with Ethanol] results in increased expression of DCN mRNA (PMID 30517762)
- Ethanol affects the expression of and affects the splicing of DCUN1D4 mRNA (PMID 30319688)
- Cimetidine inhibits the reaction [Ethanol results in increased expression of DDIT3 protein] (PMID 27983966)
- Drugs, Chinese Herbal inhibits the reaction [Ethanol results in increased expression of DDIT3 protein] (PMID 27983966)
- Hydralazine inhibits the reaction [Ethanol results in increased expression of DDIT3 mRNA] (PMID 28119953)
- Hydralazine inhibits the reaction [Ethanol results in increased expression of DDIT3 protein] (PMID 28119953)
- [Carbon Tetrachloride co-treated with Ethanol] results in increased expression of DDIT4L mRNA (PMID 30517762)
- [Carbon Tetrachloride co-treated with Ethanol] results in increased expression of DDR1 mRNA (PMID 30517762)
- Ethanol affects the expression of and affects the splicing of DDX23 mRNA (PMID 30319688)
- Ethanol affects the expression of and affects the splicing of DENND2A mRNA (PMID 30319688)
- Ethanol affects the expression of and affects the splicing of DESI1 mRNA (PMID 30319688)
- dioscin inhibits the reaction [Ethanol results in increased expression of DGAT1 mRNA] (PMID 24146112)
- N-(oxo-5,6-dihydrophenanthridin-2-yl)-N,N-dimethylacetamide hydrochloride inhibits the reaction [Ethanol results in increased expression of DGAT1 mRNA] (PMID 29317476)
- Rosiglitazone inhibits the reaction [Ethanol results in decreased expression of DGAT1 mRNA] (PMID 22173916)
- tectoridin inhibits the reaction [Ethanol results in increased expression of DGAT1 mRNA] (PMID 20637825)
- Chlormethiazole promotes the reaction [Ethanol results in increased expression of DGAT2 protein] (PMID 24892905)
- dioscin inhibits the reaction [Ethanol results in increased expression of DGAT2 mRNA] (PMID 24146112)
- N-(oxo-5,6-dihydrophenanthridin-2-yl)-N,N-dimethylacetamide hydrochloride inhibits the reaction [Ethanol results in increased expression of DGAT2 mRNA] (PMID 29317476)
- PER1 gene mutant form inhibits the reaction [Ethanol results in increased expression of DGAT2 mRNA] (PMID 24144995)
- tectoridin inhibits the reaction [Ethanol results in increased expression of DGAT2 mRNA] (PMID 20637825)
- Thymol inhibits the reaction [Ethanol results in increased expression of DGAT2 mRNA] (PMID 36535314)
- Ethanol affects the expression of and affects the splicing of DHX38 mRNA (PMID 30319688)
- Ethanol affects the expression of and affects the splicing of DHX9 mRNA (PMID 30319688)
- Ethanol affects the expression of and affects the splicing of DLC1 mRNA (PMID 30319688)
- Ethanol affects the expression of and affects the splicing of DLD mRNA (PMID 30319688)
- Ethanol affects the expression of and affects the splicing of DLG1 mRNA (PMID 30319688)
- [Ethanol co-treated with High Fructose Corn Syrup co-treated with lard] results in decreased expression of DLG4 protein (PMID 37054933)
- m-trifluoromethyl-diphenyl diselenide inhibits the reaction [[Ethanol co-treated with High Fructose Corn Syrup co-treated with lard] results in decreased expression of DLG4 protein] (PMID 37054933)
- Ethanol affects the expression of and affects the splicing of DLGAP3 mRNA (PMID 30319688)
- Ethanol affects the expression of and affects the splicing of DLST mRNA (PMID 30319688)
- Ethanol affects the expression of and affects the splicing of DNAJA1 mRNA (PMID 30319688)
- Ethanol affects the expression of and affects the splicing of DNAJB6 mRNA (PMID 30319688)
- Ethanol affects the expression of and affects the splicing of DNAJC5 mRNA (PMID 30319688)
- Ethanol affects the expression of and affects the splicing of DNM1 mRNA (PMID 30319688)
- Ethanol affects the expression of and affects the splicing of DNM1L mRNA (PMID 30319688)
- [Carbon Tetrachloride co-treated with Ethanol] results in increased expression of DNM3OS mRNA (PMID 30517762)
- benzyloxycarbonylleucyl-leucyl-leucine aldehyde inhibits the reaction [Ethanol results in increased degradation of DNMT1 protein] (PMID 23395981)
- [Carbon Tetrachloride co-treated with Ethanol] results in increased expression of DNMT1 mRNA (PMID 30517762)
- benzyloxycarbonylleucyl-leucyl-leucine aldehyde inhibits the reaction [Ethanol results in increased degradation of DNMT3A protein] (PMID 23395981)
- benzyloxycarbonylleucyl-leucyl-leucine aldehyde inhibits the reaction [Ethanol results in increased degradation of DNMT3B protein] (PMID 23395981)
- [Carbon Tetrachloride co-treated with Ethanol] results in decreased expression of DNMT3B mRNA (PMID 30517762)
- [Carbon Tetrachloride co-treated with Ethanol] results in increased expression of DOK1 mRNA (PMID 30517762)
- Ethanol affects the expression of and affects the splicing of DPP10 mRNA (PMID 30319688)
- [Dietary Fats co-treated with Cholesterol, Dietary co-treated with Dietary Sucrose co-treated with Fructose co-treated with Ethanol] results in increased expression of DPP4 mRNA (PMID 37271273)
- [Dietary Fats co-treated with Cholesterol, Dietary co-treated with Dietary Sucrose co-treated with Fructose co-treated with Ethanol] results in increased expression of DPP4 protein (PMID 37271273)
- Ethanol affects the expression of and affects the splicing of DPY19L1 mRNA (PMID 30319688)
- Ethanol affects the expression of and affects the splicing of DRAP1 mRNA (PMID 30319688)
- [Haloperidol binds to and results in decreased activity of DRD2 protein] which results in decreased susceptibility to Ethanol (PMID 19120057)
- ANA 12 compound inhibits the reaction [Ethanol results in increased expression of DRD3] (PMID 24584330)
- DRD3 protein affects the susceptibility to Ethanol (PMID 19096829)
- Ethanol affects the expression of and affects the splicing of DROSHA mRNA (PMID 30319688)
